(2E,10E,14E,18E)-lycopatetraene (cpd35546) in ModelSEED biochemistry

formula C40H74, charge 0, mass 555.025; SMILES CC(C)=CCC[C@@H](C)CCC/C(C)=C/CC/C(C)=C/CC/C=C(\C)CCC[C@H](C)CCC[C@H](C)CCCC(C)C; InChIKey IBYIKDCSISCFLZ-JCLQIIOJSA-N

MetaCyc CPD-20659

Formed in:
- Donor-H2 + (2E,6E,10E,14E,18E)-lycopapentaene <=> Acceptor + (2E,10E,14E,18E)-lycopatetraene (rxn47379)
Consumed in:
- Donor-H2 + (2E,10E,14E,18E)-lycopatetraene <=> Acceptor + (2E,14E,18E)-lycopatriene (rxn44826)